MNXR186352: zeaxanthin,NAD(P)H:oxygen oxidoreductase

Reaction: 2 H(+) + all-trans-antheraxanthin + 2 Reduced-ferredoxins + O2 = 2 Oxidized-ferredoxins + all-trans-violaxanthin + H2O
Mass and charge balanced.
Compounds:
- H(+) (MNXM1; mnx:PROTON), H, charge 1, SMILES [H+]
- all-trans-antheraxanthin (MNXM586; chebi:27867), C40H56O3, charge 0, SMILES CC1=C(/C=C/C(C)=C/C=C/C(C)=C/C=C/C=C(C)/C=C/C=C(C)/C=C/[C@@]23O[C@]2(C)C[C@@H](O)CC3(C)C)C(C)(C)C[C@H](O)C1
- Reduced-ferredoxins (MNXM681091; seedM:cpd28082), Fe2S2*8, charge 5, SMILES [*][*][Fe+2]1([*][*])S[Fe+3]([*][*])([*][*])S1
- O2 (MNXM735438; chebi:15379), O2, charge 0, SMILES O=O
- Oxidized-ferredoxins (MNXM588581; seedM:cpd27757), Fe2S2*8, charge 6, SMILES [*][*][Fe+3]1([*][*])S[Fe+3]([*][*])([*][*])S1
- all-trans-violaxanthin (MNXM738452; chebi:35288), C40H56O4, charge 0, SMILES CC(/C=C/C=C(C)/C=C/[C@@]12O[C@]1(C)C[C@@H](O)CC2(C)C)=C\C=C\C=C(C)\C=C\C=C(C)\C=C\[C@@]12O[C@]1(C)C[C@@H](O)CC2(C)C
- H2O (WATER; mnx:WATER), H2O, charge 0, SMILES [H]O[H]

The same reaction in each source database:
- ModelSEED rxn45533 (zeaxanthin,NAD(P)H:oxygen oxidoreductase): O2 + 2 H+ + Antheraxanthin + 2 Reduced-ferredoxins = H2O + Violaxanthin + 2 Oxidized-ferredoxins
